Relations of Homo sapiens HIPK2 in Comparative Toxicogenomics Database, through Pathway Commons
This database curates links between chemicals and genes. Its gene-to-gene pairs are inferred by rule, often only because both genes are linked to the same chemical, so the cited papers may not show a direct effect.

HIPK2 changes the state of HIF1A [PMID 19128456]; SMAD3 [PMID 28318631]; TP53 [PMID 10581258, 11030628, 11101524, 11300786, 11495913, 11511362 and 115 more].
HIPK2 controls expression of ABCB1 [PMID 19128456]; BCL2 [PMID 19128456]; BDNF [PMID 20573984]; EPO [PMID 19128456]; FN1 [PMID 28318631]; VIM [PMID 28318631].
HIPK2 has its expression controlled by EGF [PMID 24758408]; INS [PMID 28628672]; TGFB1.
HIPK2 has its state changed by ABCB1 [PMID 15861398, 19714248]; ABCG2 [PMID 19232821, 19714248]; AKR1B1 [PMID 19714248, 37257577]; AQP7 [PMID 11972053, 32406909]; AQP9 [PMID 11972053, 19341753, 32406909]; AS3MT [PMID 28537708, 32406909]; CTSL [PMID 23968587, 32406909]; GSTO1 [PMID 16930657, 32406909]; PNP [PMID 12928150, 19248796, 32406909]; SLC22A4 [PMID 19714248, 37453608]; SLC22A5 [PMID 19714248, 37453608]; SLC29A4 [PMID 19714248, 37453608]; SLC9A1 [PMID 19714248]; SLCO1B1 [PMID 16479312, 32406909]; TGFB1.
HIPK2 is affected by 1-chloro-2,4-dinitrobenzene [PMID 16314067]; 17beta-estradiol [PMID 20660070, 21185374, 23019147, 23373633, 24758408, 25210133 and 3 more]; 17beta-hydroxy-5alpha-androstan-3-one [PMID 29581250]; 2,3,7,8-tetrachlorodibenzodioxine [PMID 17035482, 22298810, 22574217, 28922406, 29704546, 32109520 and 1 more]; 3,3',4,4',5-pentachlorobiphenyl [PMID 23146750]; 3-Nitrobenzanthrone [PMID 34036453]; 3-isobutyl-1-methyl-7H-xanthine [PMID 28628672]; 4,4'-sulfonyldiphenol [PMID 28628672]; 4-\{[(5,5,8,8-tetramethyl-5,6,7,8-tetrahydronaphthalen-2-yl)carbonyl]amino\}benzoic acid [PMID 16982809]; Arsenic [PMID 32525701]; CGP 52608 [PMID 28238834]; CH-223191 [PMID 29704546]; Delta(9)-tetrahydrocannabinol [PMID 29691375]; FR900359 [PMID 37730182]; N-benzyloxycarbonyl-L-leucyl-L-leucyl-L-leucinal [PMID 19714248]; Rosiglitazone [PMID 16982809]; Selenium [PMID 19244175]; Vitamin E [PMID 19244175]; acrolein [PMID 32699268]; aflatoxin B1 [PMID 27153756, 30157460]; all-trans-retinoic acid [PMID 23830798, 33167477]; alpha-pinene [PMID 32699268]; aristolochic acid A [PMID 33212167]; arsenite(3-) [PMID 32406909]; atrazine [PMID 22378314, 25929836].
HIPK2 is affected by benzo[a]pyrene [PMID 20106945]; benzo[a]pyrene diol epoxide I [PMID 19150397]; benzo[e]pyrene [PMID 30157460]; bisphenol A [PMID 28628672, 29275510, 31601247]; bisphenol F [PMID 28628672]; butanal [PMID 26079696]; cadmium atom [PMID 24376830, 35301059]; calcitriol [PMID 21592394]; cisplatin [PMID 20573984]; cobalt dichloride [PMID 19714248]; copper(II) sulfate [PMID 19549813]; coumestrol [PMID 19167446]; crotonaldehyde [PMID 20471460]; cyclosporin A [PMID 21865292, 25562108]; dexamethasone [PMID 28628672]; diallyl trisulfide [PMID 34995734]; dicrotophos [PMID 28302478]; dioxygen [PMID 19714248]; disodium selenite [PMID 18175754]; doxorubicin [PMID 19714248, 29803840]; etoposide [PMID 20573984]; formaldehyde [PMID 23649840]; indometacin [PMID 28628672]; menadione [PMID 20044591]; methapyrilene [PMID 30157460].
HIPK2 is affected by methyl methanesulfonate [PMID 23649840, 26011545]; nickel sulfate [PMID 16314067]; niclosamide [PMID 28318631]; ozone [PMID 32699268]; paracetamol [PMID 21420995, 33387578]; progesterone [PMID 18070364, 20660070]; sarin [PMID 19522546]; sodium arsenite [PMID 27884605, 34032870]; sunitinib [PMID 31533062]; temozolomide [PMID 31758290]; testosterone [PMID 21592394]; thimerosal [PMID 27188386]; torcetrapib [PMID 23228038]; trichostatin A [PMID 27188386]; troglitazone [PMID 12732648, 19140230]; valproic acid [PMID 29154799]; volatile organic compound [PMID 32699268]; vorinostat [PMID 27188386]; xylitol [PMID 32275922]; zinc dichloride [PMID 19714248].
HIPK2 is in a complex with G3BP1; HIF1A; RORA; SMAD3.